TFIIH transcription factor complex 2

Organism: Homo sapiens

Subunits
Cyclin-H (CCNH, UniProt P51946). Regulates CDK7, the catalytic subunit of the CDK-activating kinase (CAK) enzymatic complex. CAK activates the cyclin-associated kinases CDK1, CDK2, CDK4 and CDK6 by threonine phosphorylation. CAK complexed to the core-TFIIH basal transcription factor activates RNA polymerase II by serine phosphorylation of the repetitive C-terminal domain (CTD) of its large subunit (POLR2A), allowing its escape from the promoter and elongation of the transcripts. Involved in cell cycle control and in RNA transcription by RNA polymerase II. Its expression and activity are constant throughout the cell cycle.
Cell division protein kinase 7 (CDK7, UniProt P50613), EC 2.7.11.22; 2.7.11.23. Cyclin-dependent kinases (CDKs) are activated by the binding to a cyclin and mediate the progression through the cell cycle. Each different complex controls a specific transition between two subsequent phases in the cell cycle. CDK7 is the catalytic subunit of the CDK-activating kinase (CAK) complex, a serine-threonine kinase. CAK activates the cyclin-associated kinases CDK1, CDK2, CDK4 and CDK6 by threonine phosphorylation. CAK complexed to the core-TFIIH basal transcription factor activates RNA polymerase II by serine phosphorylation of the repetitive C-terminus domain (CTD) of its large subunit (POLR2A), allowing its escape from the promoter and elongation of the transcripts. Involved in cell cycle control and in RNA transcription by RNA polymerase II. Its expression and activity are constant throughout the cell cycle
TFIIH basal transcription factor complex helicase XPD subunit (ERCC2, UniProt P18074), EC 3.6.4.12. ATP-dependent 5'-3' DNA helicase, component of the core-TFIIH basal transcription factor. Involved in nucleotide excision repair (NER) of DNA by opening DNA around the damage, and in RNA transcription by RNA polymerase II by anchoring the CDK-activating kinase (CAK) complex, composed of CDK7, cyclin H and MAT1, to the core-TFIIH complex. Involved in the regulation of vitamin-D receptor activity. As part of the mitotic spindle-associated MMXD complex it plays a role in chromosome segregation. Might have a role in aging process and could play a causative role in the generation of skin cancers.
TFIIH basal transcription factor complex helicase XPB subunit (ERCC3, UniProt P19447), EC 3.6.4.12. ATP-dependent 3'-5' DNA helicase, component of the core-TFIIH basal transcription factor, involved in nucleotide excision repair (NER) of DNA and, when complexed to CAK, in RNA transcription by RNA polymerase II. Acts by opening DNA either around the RNA transcription start site or the DNA damage.
General transcription factor IIH subunit 1 (GTF2H1, UniProt P32780). Component of the core-TFIIH basal transcription factor involved in nucleotide excision repair (NER) of DNA and, when complexed to CAK, in RNA transcription by RNA polymerase II.
General transcription factor IIH subunit 2 (GTF2H2, UniProt Q13888). Component of the core-TFIIH basal transcription factor involved in nucleotide excision repair (NER) of DNA and, when complexed to CAK, in RNA transcription by RNA polymerase II. The N-terminus interacts with and regulates XPD whereas an intact C-terminus is required for a successful escape of RNAP II form the promoter.
General transcription factor IIH subunit 3 (GTF2H3, UniProt Q13889). Component of the core-TFIIH basal transcription factor involved in nucleotide excision repair (NER) of DNA and, when complexed to CAK, in RNA transcription by RNA polymerase II. Anchors XPB.
General transcription factor IIH subunit 4 (GTF2H4, UniProt Q92759). Component of the core-TFIIH basal transcription factor involved in nucleotide excision repair (NER) of DNA and, when complexed to CAK, in RNA transcription by RNA polymerase II.
General transcription factor IIH subunit 5 (GTF2H5, UniProt Q6ZYL4). Component of the TFIIH basal transcription factor involved in nucleotide excision repair (NER) of DNA and, when complexed to CAK, in RNA transcription by RNA polymerase II. Necessary for the stability of the TFIIH complex and for the presence of normal levels of TFIIH in the cell.
CDK-activating kinase assembly factor MAT1 (MNAT1, UniProt P51948). Stabilizes the cyclin H-CDK7 complex to form a functional CDK-activating kinase (CAK) enzymatic complex. CAK activates the cyclin-associated kinases CDK1, CDK2, CDK4 and CDK6 by threonine phosphorylation. CAK complexed to the core-TFIIH basal transcription factor activates RNA polymerase II by serine phosphorylation of the repetitive C-terminal domain (CTD) of its large subunit (POLR2A), allowing its escape from the promoter and elongation of the transcripts. Involved in cell cycle control and in RNA transcription by RNA polymerase II.